A KEGG ortholog group

Name of this ortholog: Straboviridae anti-restriction nuclease
KEGG ortholog K27580
